2-methyl-3-(3-methyl-2-butenyl)naphthoquinone (cpd26114) in ModelSEED biochemistry

formula C16H16O2, charge 0, mass 240.0; SMILES C=C(C)C=Cc1c(C)c(O)c2ccccc2c1O; InChIKey FUXQEGJLLJOQTC-UHFFFAOYSA-N

Synonyms: Lepachol acetate; MK1; Vitamin MK 1; menaquinone-1; vitamin MK 1

MetaCyc CPD0-1367

Formed in:
- NADP + Geranylhy droquinone => NADPH + 5 H+ + 2-methyl-3-(3-methyl-2-butenyl)naphthoquinone (rxn36834, EC 1.6.5.2)
- NAD + Geranylhy droquinone => NADH + 5 H+ + 2-methyl-3-(3-methyl-2-butenyl)naphthoquinone (rxn36835, EC 1.6.5.2)